benzo(j)fluoranthene
Homo sapiens, Comparative Toxicogenomics Database, MeSH C027704

Benzo(j)fluoranthene results in increased expression of mRNA:
- CYP1A1, CYP1B1 (PMID 27196671)

Benzo(j)fluoranthene results in increased activity of protein:
- AHR (PMID 17665671)

Interactions in context:
- [benz(a)anthracene co-treated with Benzo(a)pyrene co-treated with benzo(j)fluoranthene co-treated with benzo(k)fluoranthene co-treated with chrysene co-treated with fluoranthene co-treated with pyrene] promotes the reaction [indeno(1,2,3-cd)pyrene results in increased activity of AHR protein] (PMID 17665671)
- [benz(a)anthracene co-treated with Benzo(a)pyrene co-treated with benzo(j)fluoranthene co-treated with benzo(k)fluoranthene co-treated with chrysene co-treated with indeno(1,2,3-cd)pyrene co-treated with fluoranthene] promotes the reaction [pyrene results in increased activity of AHR protein] (PMID 17665671)
- [benz(a)anthracene co-treated with Benzo(a)pyrene co-treated with benzo(j)fluoranthene co-treated with benzo(k)fluoranthene co-treated with chrysene co-treated with indeno(1,2,3-cd)pyrene co-treated with pyrene] promotes the reaction [fluoranthene results in increased activity of AHR protein] (PMID 17665671)
- [benz(a)anthracene co-treated with Benzo(a)pyrene co-treated with benzo(j)fluoranthene co-treated with benzo(k)fluoranthene co-treated with indeno(1,2,3-cd)pyrene co-treated with fluoranthene co-treated with pyrene] promotes the reaction [chrysene results in increased activity of AHR protein] (PMID 17665671)
- [benz(a)anthracene co-treated with Benzo(a)pyrene co-treated with benzo(j)fluoranthene co-treated with chrysene co-treated with indeno(1,2,3-cd)pyrene co-treated with fluoranthene co-treated with pyrene] promotes the reaction [benzo(k)fluoranthene results in increased activity of AHR protein] (PMID 17665671)
- [benz(a)anthracene co-treated with Benzo(a)pyrene co-treated with benzo(k)fluoranthene co-treated with chrysene co-treated with indeno(1,2,3-cd)pyrene co-treated with fluoranthene co-treated with pyrene] promotes the reaction [benzo(j)fluoranthene results in increased activity of AHR protein] (PMID 17665671)
- [benz(a)anthracene co-treated with benzo(j)fluoranthene co-treated with benzo(k)fluoranthene co-treated with chrysene co-treated with indeno(1,2,3-cd)pyrene co-treated with fluoranthene co-treated with pyrene] promotes the reaction [Benzo(a)pyrene results in increased activity of AHR protein] (PMID 17665671)
- [Benzo(a)pyrene co-treated with benzo(j)fluoranthene co-treated with benzo(k)fluoranthene co-treated with chrysene co-treated with indeno(1,2,3-cd)pyrene co-treated with fluoranthene co-treated with pyrene] promotes the reaction [benz(a)anthracene results in increased activity of AHR protein] (PMID 17665671)
- benzo(j)fluoranthene inhibits the reaction [Metribolone results in increased activity of AR protein] (PMID 18324785)
